MNXR122754: reaction in the MetaNetX namespace

Reaction: 4,4'-diaponeurosporenoate (MNXM3175) + a nucleoside diphosphate-glucose (MNXM741134) = Glycosyl-4,4'-diaponeurosporenoate (MNXM3282) + a nucleoside diphosphate (MNXM735701)
Mass and charge balanced.
Compounds:
- 4,4'-diaponeurosporenoate (MNXM3175; chebi:79064), C30H39O2, charge -1, SMILES CC(C)=CCC/C(C)=C/C=C/C(C)=C/C=C/C=C(C)/C=C/C=C(C)/C=C/C=C(\C)C(=O)[O-]
- a nucleoside diphosphate-glucose (MNXM741134; metacycM:NDP-glucoses), C11H18O14P2*2, charge -2, SMILES [*][C@@H]1[C@H](O)[C@@H](COP(=O)([O-])OP(=O)([O-])O[C@@H]2O[C@H](CO)[C@@H](O)[C@H](O)[C@H]2O)O[C@H]1[*]
- Glycosyl-4,4'-diaponeurosporenoate (MNXM3282; chebi:80353), C36H50O7, charge 0, SMILES CC(C)=CCC/C(C)=C/C=C/C(C)=C/C=C/C=C(C)/C=C/C=C(C)/C=C/C=C(\C)C(=O)O[C@@H]1O[C@H](CO)[C@@H](O)[C@H](O)[C@H]1O
- a nucleoside diphosphate (MNXM735701; metacycM:Nucleoside-Diphosphates), C5H7O9P2*2, charge -3, SMILES [*][C@@H]1[C@H](O)[C@@H](COP(=O)([O-])OP(=O)([O-])[O-])O[C@H]1[*]
EC numbers: 2.4.1.M33

The same reaction in each source database:
- MetaCyc RXN-9308: 4,4'-diaponeurosporenoate + a nucleoside diphosphate-glucose => glucosyl-4,4'-diaponeurosporenoate + a nucleoside diphosphate
